Organism: Shewanella oneidensis (strain ATCC 700550 / JCM 31522 / CIP 106686 / LMG 19005 / NCIMB 14063 / MR-1)

Member: 8-amino-3,8-dideoxy-alpha-D-manno-octulosonate transaminase, gene kdnA (SO_2476), UniProt Q8EEB1, EC 2.6.1.109
  8-amino-3,8-dideoxy-alpha-D-manno-octulosonate + 2-oxoglutarate = 3,8-dideoxy-8-oxo-alpha-D-manno-octulosonate + L-glutamate [RHEA:46892] PMID:23413030
  Cofactors: pyridoxal 5'-phosphate
  Function: Catalyzes the second (last) step of the biosynthesis of Kdo8N (8-amino-3,8-dideoxy-D-manno-octulosonate) from Kdo (3-deoxy-D-manno-octulosonate).
  Evidence for the pathway: experimental (PMID:23413030)
Member: 3-deoxy-alpha-D-manno-octulosonate 8-oxidase, gene kdnB (SO_2477), UniProt Q8EEB0, EC 1.1.3.48
  3-deoxy-alpha-D-manno-oct-2-ulosonate + O2 = 3,8-dideoxy-8-oxo-alpha-D-manno-octulosonate + H2O2 [RHEA:46888] PMID:23413030
  Cofactors: a divalent metal cation
  Regulation: Inhibited by EDTA.
  Evidence for the pathway: experimental (PMID:23413030)
Member: 2-dehydro-3-deoxyphosphooctonate aldolase, gene kdsA (SO_3827), UniProt Q8EAR9, EC 2.5.1.55
  D-arabinose 5-phosphate + phosphoenolpyruvate + H2O = 3-deoxy-alpha-D-manno-2-octulosonate-8-phosphate + phosphate [RHEA:14053]
  Location: Cytoplasm
  Evidence for the pathway: by sequence model
Member: 8-amino-3,8-dideoxy-manno-octulosonate cytidylyltransferase, gene kdsB (SO_2478), UniProt Q8EEA9, EC 2.7.7.90
  8-amino-3,8-dideoxy-alpha-D-manno-octulosonate + CTP = CMP-8-amino-3,8-dideoxy-alpha-D-manno-oct-2-ulosonate + diphosphate [RHEA:49284] PMID:23413030
  Location: Cytoplasm
  Evidence for the pathway: by sequence model

Pathway: lipopolysaccharide biosynthesis (bacterial outer membrane biogenesis) in Shewanella oneidensis (strain ATCC 700550 / JCM 31522 / CIP 106686 / LMG 19005 / NCIMB 14063 / MR-1).
